PAX8
Organism: Homo sapiens
Identifier: Q06710
Protein name: Paired box protein Pax-8

Regulation collected from pathway and interaction resources:
- FOXI1 (Forkhead box protein I1) activates PAX8 [SPIKE; PMID 12702667]
- NOTCH1 (Neurogenic locus notch homolog protein 1) activates PAX8 [SPIKE; PMID 18495817]
- SMAD3 (SMAD family member 3) inhibits PAX8 [HPRD, SIGNOR; PMID 14623893]
- TGFB1 (Transforming growth factor beta-1 proprotein) inhibits PAX8 [SIGNOR; PMID 14623893]
- WNT1 (Proto-oncogene Wnt-1) activates PAX8 [SPIKE; PMID 18495817]
- WWTR1 (WW domain-containing transcription regulator protein 1) activates PAX8 [SIGNOR; PMID 19010321]
- Signalling regulators without a cited paper, each activates PAX8: PPARG [Wang]; PRKACA, PRKCA [KEGG]
- AR (Androgen receptor) regulates transcription of PAX8 [HTRIdb; PMID 20610535]
- CTNNB1 (Catenin beta-1) induces transcription of PAX8 [TFactS; PMID 17693601]
- EZH2 (Histone-lysine N-methyltransferase EZH2) induces transcription of PAX8 [TRRUST; PMID 21289264]
- FOXP3 (Forkhead box protein P3) regulates transcription of PAX8 [HTRIdb; PMID 20554955]
- MYC (Myc proto-oncogene protein) regulates transcription of PAX8 [HTRIdb; PMID 18414489]
- NKX2-1 (Homeobox protein Nkx-2.1) induces transcription of PAX8 [Pavlidis2021; PMID 20470391]
- Small molecules without a cited paper, each acts on PAX8: 216239, 2723601, 31703, 5311, 60700 [CancerDrugsDB]
- Binding partners, no direction known: EP300 [HPRD, Lit-BM-17; PMID 10924503]; ID2 [Cui2007, HPRD, NetPath, SPIKE, Wang; PMID 11134340]

Intercellular roles and location: intracellular, transmembrane
SIGNOR pathways: Thyroid Hormone Metabolism
NetPath pathways: Inhibitor of differentiation (ID); Thyroid-stimulating hormone (TSH)